Tricarboxylic acid cycle in Pyrobaculum arsenaticum (strain DSM 13514 / JCM 11321 / PZ6)

Class: Carbohydrate metabolism

Sub-pathway: succinate from succinyl-CoA (ligase route)
Step 1 of 1: Succinate--CoA ligase [ADP-forming] subunit beta, gene sucC (Pars_1529), UniProt A4WL16, EC 6.2.1.5
  succinyl-CoA + ADP + phosphate => succinate + ATP + CoA [RHEA:17661]
  succinyl-CoA + GDP + phosphate => GTP + succinate + CoA [RHEA:22120]
  Cofactors: Mg(2+)
  Function: Succinyl-CoA synthetase functions in the citric acid cycle (TCA), coupling the hydrolysis of succinyl-CoA to the synthesis of either ATP or GTP and thus represents the only step of substrate-level phosphorylation in the TCA. The beta subunit provides nucleotide specificity of the enzyme and binds the substrate succinate, while the binding sites for coenzyme A and phosphate are found in the alpha subunit.
  Evidence for the pathway: by sequence model
